probable major facilitator superfamily (MFS) transporter probable MFS transporter (PA3336)

Organism: Pseudomonas aeruginosa PAO1
Location: Cytoplasmic Membrane
General function: transmembrane transport

Gene Ontology:
Component: integral component of membrane
Process: transmembrane transport